# Triforine
KEGG compound C10960

[Properties]
- Formula: C10H14Cl6N4O2
- Exact mass: 431.9248
- Mol weight: 434.95

[Classification]
- Pesticides > Pesticides > Fungicides > Amide fungicides

[Cross-references]
- CAS: 26644-46-2
- PubChem: 13143
- ChEBI: 9715
- NIKKAJI: J4.436I
